S-adenosyl-L-methionine biosynthesis (MetaCyc pathway)

1 reaction in ModelSEED biochemistry, ordered through shared intermediates.

1. H2O + ATP + L-Methionine => Phosphate + PPi + S-Adenosyl-L-methionine
  ATP:L-methionine S-adenosyltransferase, rxn00126; EC 2.5.1.6

Classes: S-adenosyl-L-methionine cycle; L-methionine Degradation; L-methionine Salvage; L-cysteine Biosynthesis; Ethylene Biosynthesis; L-methionine Biosynthesis; Siderophore Biosynthesis; Proteinogenic Amino Acid Biosynthesis; Plant Hormone Biosynthesis; Amino Acid Biosynthesis; Proteinogenic Amino Acid Degradation; Amino Acid Degradation; Hormone Biosynthesis; Cofactor, Prosthetic Group, Electron Carrier, and Vitamin Biosynthesis; Degradation/Utilization/Assimilation; Secondary Metabolite Biosynthesis

Contained in: ethylene biosynthesis I (plants); L-methionine degradation I (to L-homocysteine); S-adenosyl-L-methionine cycle II; S-adenosyl-L-methionine cycle I; L-cysteine biosynthesis VI (from L-methionine); 2'-deoxymugineic acid phytosiderophore biosynthesis; superpathway of L-cysteine biosynthesis (mammalian); L-methionine salvage cycle II (plants); L-methionine salvage cycle III; L-methionine salvage cycle I (bacteria and plants); superpathway of S-adenosyl-L-methionine biosynthesis; superpathway of L-methionine salvage and degradation